Caption: Possible Aβ-dependent and Aβ-independent mechanisms of neurotoxicity. In this model, 1 route toward neurotoxicity begins with either APP mutations or PS1 mutations (top center of figure). The pathway toward toxicity flows downward via elevated Aβ42 levels and elevated oligomer levels. An alternative pathway is shown on the right side of the figure, whereby superoxide (O2•–) or hydrogen peroxide (H2O2) oxidize lipids such as prostaglandins, forming F2α-isoprostanes. Both H2O2 and F2α-isoprostanes are known to accelerate Aβ aggregation and presumably its oligomerization. This author proposes that toxicity in this pathway occurs both directly from reactive oxygen species (H2O2 and O2•–) and via acceleration of Aβ oligomerization by these reactive oxygen species.
Paper: The role of cerebral amyloid β accumulation in common forms of Alzheimer disease. Sam Gandy. J Clin Invest. 2005 May 2;115(5):1121-1129. PMC1087184, F9
Pathway figure: Possible ABeta-dependent and ABeta-independent mechanisms of neurotoxicity
